Data on one enzyme class from the literature (BRENDA) (part 2 of 2)
Reaction: (S)-3-hydroxy-3-methylglutaryl-CoA = acetyl-CoA + acetoacetate

Lin, W.D.; Wang, C.H.; Lai, C.C.; Tsai, Y.; Wu, J.Y.; Chen, C.P.; Tsai, F.J. Molecular analysis of Taiwanese patients with 3-hydroxy-3-methylglutaryl CoA lyase deficiency (2009), Clin. Chim. Acta, 401, 33-36.
Organisms: Homo sapiens
Natural substrates and products: (S)-3-Hydroxy-3-methylglutaryl-CoA -> Acetyl-CoA + acetoacetate
Localisation: mitochondrion
Variants: c.494G to T, p.Arg165Gln, missense mutation in the 3-hydroxy-3-methylglutaryl CoA lyase gene; IVS3+1G to A, slice site mutation; IVS6-1G to A slice site mutation
Molecular weight: 31600 Da
Application: medicine (3-hydroxy-3-methylglutaryl CoA lyase deficiency is a rare autosomal recessive mitochondrial disease characterized by a deficiency in the enzyme 3-hydroxy-3-methylglutaryl CoA lyase)

Leipnitz, G.; Seminotti, B.; Haubrich, J.; Dalcin, M.B.; Dalcin, K.B.; Solano, A.; de Bortoli, G.; Rosa, R.B.; Amaral, A.U.; Dutra-Filho, C.S.; Latini, A.; Wajner, M. Evidence that 3-hydroxy-3-methylglutaric acid promotes lipid and protein oxidative damage and reduces the nonenzymatic antioxidant defenses in rat cerebral cortex (2008), J. Neurosci. Res., 86, 683-693.
Organisms: Rattus norvegicus
Natural substrates and products: (S)-3-Hydroxy-3-methylglutaryl-CoA -> Acetyl-CoA + acetoacetate
Localisation: mitochondrion
Source tissue: cerebral cortex
Application: medicine (3-hydroxy-3-methylglutaryl CoA lyase deficiency is a rare autosomal recessive mitochondrial disease characterized by a deficiency in the enzyme 3-hydroxy-3-methylglutaryl CoA lyase)

Leung, A.A.; Chan, A.K.; Ezekowitz, J.A.; Leung, A.K. A case of dilated cardiomyopathy associated with 3-hydroxy-3-methylglutaryl-coenzyme A (HMG CoA) lyase deficiency (2009), Case Report Med., 2009, 183125.
Organisms: Homo sapiens
Natural substrates and products: (S)-3-Hydroxy-3-methylglutaryl-CoA -> Acetyl-CoA + acetoacetate
Function: malfunction (3-hydroxy-3-methylglutaryl-coenzyme A lyase deficiency is an inborn error of metabolism characterized by impairment of ketogenesis and leucine catabolism resulting in an organic acidopathy)
Application: medicine (dilated cardiomyopathy is associated with HMG CoA lyase deficiency)

Leipnitz, G.; Seminotti, B.; Fernandes, C.G.; Amaral, A.U.; Beskow, A.P.; da Silva, L.d.e..B.; Zanatta, A.; Ribeiro, C.A.; Vargas, C.R.; Wajner, M. Striatum is more vulnerable to oxidative damage induced by the metabolites accumulating in 3-hydroxy-3-methylglutaryl-CoA lyase deficiency as compared to liver (2009), Int. J. Dev. Neurosci., 27, 351-356.
Organisms: Rattus norvegicus
Natural substrates and products: (S)-3-Hydroxy-3-methylglutaryl-CoA -> Acetyl-CoA + acetoacetate
Localisation: mitochondrion
Source tissue: liver
Application: medicine (3-hydroxy-3-methylglutaric aciduria is an autosomal recessive branched chain organic aciduria caused by the deficiency of the enzyme 3-hydroxy-3-methylglutaryl-CoA lyase)

Reimao, S.; Morgado, C.; Almeida, I.T.; Silva, M.; Real, H.C.; Campos, J. 3-hydroxy-3-methylglutaryl-coenzyme A lyase deficiency: Initial presentation in a young adult (2009), J. Inherit. Metab. Dis., 32, S49-52.
Organisms: Homo sapiens
Application: medicine (3-hydroxy-3-methylglutaryl-coenzyme A lyase deficiency is a rare inborn error affecting leucine catabolism and ketogenesis, usually presenting in the neonatal period)

Chavez-Aviles, M.; Diaz-Perez, A.L.; Campos-Garcia, J. The bifunctional role of LiuE from Pseudomonas aeruginosa, displays additionally HIHG-CoA lyase enzymatic activity (2010), Mol. Biol. Rep., 37, 1787-1791.
Organisms: Pseudomonas aeruginosa, Pseudomonas aeruginosa PAO1SM
Substrates and products: (S)-3-Hydroxy-3-methylglutaryl-CoA -> Acetyl-CoA + acetoacetate [Pseudomonas aeruginosa, Pseudomonas aeruginosa PAO1SM]
Molecular weight: 33000 Da (LiuE His-tagged protein, SDS-PAGE) [Pseudomonas aeruginosa]
Cloning: expressed as His-tagged recombinant protein in Escherichia coli pTrcAtuE cells [Pseudomonas aeruginosa]

Montgomery, C.; Miziorko, H.M. Influence of multiple cysteines on human 3-hydroxy-3-methylglutaryl-CoA lyase activity and formation of inter-subunit adducts (2011), Arch. Biochem. Biophys., 511, 48-55.
Organisms: Homo sapiens
Substrates and products: 3-hydroxy-3-methylglutaryl-CoA -> acetoacetate + acetyl-CoA
Metals and ions: Mg2+
KM: 0.026 mM for 3-hydroxy-3-methylglutaryl-CoA (pH not specified in the publication, temperature not specified in the publication)
Specific activity: 0.123 µmol/min/mg (C170S/C266S mutant protein, pH not specified in the publication, temperature not specified in the publication); 0.224 µmol/min/mg (C266S mutant protein, pH not specified in the publication, temperature not specified in the publication); 1.06 µmol/min/mg (C170S/C174S mutant protein, pH not specified in the publication, temperature not specified in the publication); 18.5 µmol/min/mg (C170S/C323S mutant protein, pH not specified in the publication, temperature not specified in the publication); 21.2 µmol/min/mg (C197S mutant protein, pH not specified in the publication, temperature not specified in the publication); 42 µmol/min/mg (C141S mutant protein, pH not specified in the publication, temperature not specified in the publication); 42.1 µmol/min/mg (C174S mutant protein, pH not specified in the publication, temperature not specified in the publication); 53.1 µmol/min/mg (C170S mutant protein, pH not specified in the publication, temperature not specified in the publication); 123 µmol/min/mg (wild type protein, pH not specified in the publication, temperature not specified in the publication); 128 µmol/min/mg (C234S mutant protein, pH not specified in the publication, temperature not specified in the publication); 132 µmol/min/mg (C307S mutant protein, pH not specified in the publication, temperature not specified in the publication); 132 µmol/min/mg (C323S mutant protein, pH not specified in the publication, temperature not specified in the publication)
Localisation: mitochondrion
Variants: C141S (strong inter-subunit dimer formation (SDS-PAGE, non-reducing conditions)); C170S (inter-subunit dimer formation not observed (SDS-PAGE, non-reducing conditions)); C170S/C174S (moderate inter-subunit dimer formation (SDS-PAGE, non-reducing conditions)); C170S/C266S (inter-subunit dimer formation not observed (SDS-PAGE, non-reducing conditions)); C170S/C323S (inter-subunit dimer formation not observed (SDS-PAGE, non-reducing conditions)); C174S (moderate inter-subunit dimer formation (SDS-PAGE, non-reducing conditions)); C197S (weak inter-subunit dimer formation (SDS-PAGE, non-reducing conditions)); C234S (weak inter-subunit dimer formation (SDS-PAGE, non-reducing conditions)); C266S (inter-subunit dimer formation not observed (SDS-PAGE, non-reducing conditions)); C307S (moderate inter-subunit dimer formation (SDS-PAGE, non-reducing conditions)); C323S (inter-subunit dimer formation not observed (SDS-PAGE, non-reducing conditions))
Subunits: homodimer (SDS-PAGE (reducing and non-reducing conditions))
Cloning: His-tagged version expressed in Escherichia coli BL21(DE3)
Purification: immobilized metal ion affinity chromatography (Ni2+)

Fu, Z.; Runquist, J.A.; Montgomery, C.; Miziorko, H.M.; Kim, J.J. Functional insights into human HMG-CoA lyase from structures of Acyl-CoA-containing ternary complexes (2010), J. Biol. Chem., 285, 26341-26349.
Organisms: Homo sapiens
Substrates and products: 3-hydroxy-3-methylglutaryl-CoA -> acetoacetate + acetyl-CoA
Metals and ions: Mg2+
Inhibitors (-): 3-hydroxyglutaryl-CoA (competitive inhibitor)
KM: 0.0134 mM for 3-hydroxy-3-methylglutaryl-CoA (K48Q mutant protein, pH not specified in the publication, 30°C); 0.0209 mM for 3-hydroxy-3-methylglutaryl-CoA (K48N mutant protein, pH not specified in the publication, 30°C); 0.0265 mM for 3-hydroxy-3-methylglutaryl-CoA (wild type protein, pH not specified in the publication, 30°C)
Specific activity: 87.8 µmol/min/mg (K48N mutant protein, pH not specified in the publication, 30°C); 100.3 µmol/min/mg (K48Q mutant protein, pH not specified in the publication, 30°C); 136 µmol/min/mg (wild type protein, pH not specified in the publication, 30°C)
Variants: K48N (inherited mutation); K48Q (mimics Lys acetylation); R41M (catalytically deficient)
Crystal structure: vapor diffusion method
Cloning: His-tagged version

Puisac, B.; Arnedo, M.; Casale, C.H.; Ribate, M.P.; Castiella, T.; Ramos, F.J.; Ribes, A.; Perez-Cerda, C.; Casals, N.; Hegardt, F.G.; Pie, J. Differential HMG-CoA lyase expression in human tissues provides clues about 3-hydroxy-3-methylglutaric aciduria (2010), J. Inherit. Metab. Dis., 33, 405-410.
Organisms: Homo sapiens
Specific activity: 128.86 nmol/min/g of wet weight liver tissue, 58.49 nmol/min/g of wet weight pancreas tissue, 42.48 nmol/min/g of wet weight kidney tissue, 20.23 nmol/min/g of wet weight testis tissue, 12.6 nmol/min/g of wet weight skeletal muscle, activity not detected in heart and brain
Function: malfunction (3-Hydroxy-3-methylglutaric aciduria is a rare human autosomal recessive disorder caused by deficiency of 3-hydroxy-3-methylglutaryl CoA lyase)
Localisation: mitochondrion

Nakagawa, S.; Kojima, Y.; Sekino, K.; Yamato, S. Effect of polyphenols on 3-hydroxy-3-methylglutaryl-coenzyme A lyase activity in human hepatoma HepG2 cell extracts (2013), Biol. Pharm. Bull., 36, 1902-1906.
Organisms: Homo sapiens
Substrates and products: (S)-3-Hydroxy-3-methylglutaryl-CoA -> Acetyl-CoA + acetoacetate
Activators (+): daidzein (slight activation)
Inhibitors (-): (-)-epicatechin gallate (a mixed-type noncompetitive inhibitor); (-)-epigallocatechin (a mixed-type noncompetitive inhibitor); (-)-epigallocatechin gallate (a mixed-type noncompetitive inhibitor, contribution of the gallyl moiety, which forms a hexa-coordination complex with the Mg2+ ion, to enzymatic inhibition); gallic acid (a noncompetitive inhibitor); no inhibition by daidzein, hesperetin, naringenin, (+)-catechin, and (-)-epicatechin; pyrogallol (a mixed-type noncompetitive inhibitor)
Ki: 0.0028 mM for (-)-epigallocatechin gallate (pH 7.5, 37°C); 0.0074 mM for pyrogallol (pH 7.5, 37°C); 0.018 mM for gallic acid (pH 7.5, 37°C); 0.0299 mM for (-)-epigallocatechin (pH 7.5, 37°C); 0.0441 mM for (-)-epicatechin gallate (pH 7.5, 37°C)
IC50: 0.0424 mM for (-)-epigallocatechin gallate (pH 7.5, 37°C); 0.0444 mM for gallic acid (pH 7.5, 37°C); 0.0575 mM for (-)-epigallocatechin (pH 7.5, 37°C); 0.0615 mM for pyrogallol (pH 7.5, 37°C); 0.1612 mM for (-)-epicatechin gallate (pH 7.5, 37°C)
Function: malfunction (inhibition of this enzyme results in reduced acetoacetate production and impaired ketoacidosis. High levels of secreted ketone bodies (acetoacetate and 3beta-hydroxybutyrate) lower the pH of blood and urine, resulting in ketoacidosis); physiological function (the enzyme is a rate-limiting enzyme in hepatic cells catalyzing the cleavage of 3-hydroxy-3-methylglutaryl-CoA to acetoacetate)
Source tissue: Hep-G2 cell; liver
pH optimum: 7.5 (assay at)
Temperature optimum: 37 °C (assay at)

Isaac, D.T.; Coady, A.; Van Prooyen, N.; Sil, A. The 3-hydroxy-methylglutaryl coenzyme A lyase HCL1 is required for macrophage colonization by human fungal pathogen Histoplasma capsulatum (2013), Infect. Immun., 81, 411-420.
Organisms: Histoplasma capsulatum
Function: malfunction (an insertion mutant strain FE6-C3 with disrupted 3-hydroxy-methylglutaryl coenzyme A lyase homologue HCL shows inability to lyse macrophages, the hcl1 mutant has a severe growth defect in bone marrow-derived macrophages. The mutant cell deficient in HMG CoA lyase accumulates acidic intermediates as a consequence of its inability to catabolize leucine, phenotype, overview); metabolism (the enzyme catalyzes the last step in the leucine catabolism pathway); physiological function (the enzyme is required for macrophage colonization by human fungal pathogen Histoplasma capsulatum)
Source tissue: the organism survives and replicates within the phagolysosome of human host macrophages
Variants: screening for enzyme mutants, identification of naturally occuring mutant FE6-C3 with disrupted gene encoding the enzyme
Cloning: gene hcl1

Montgomery, C.; Pei, Z.; Watkins, P.A.; Miziorko, H.M. Identification and characterization of an extramitochondrial human 3-hydroxy-3-methylglutaryl-CoA lyase (2012), J. Biol. Chem., 287, 33227-33236.
Organisms: Homo sapiens
Natural substrates and products: (S)-3-Hydroxy-3-methylglutaryl-CoA -> Acetyl-CoA + acetoacetate
Metals and ions: Mg2+ (required, Km for wild-type HMGCL is 0.233 mM and for HMGCL mutant C323A 0.322 mM); Mg2+ (required, Km of wild-type HMGCLL1 is 0.049 mM and for HMGCLL1 mutant G2A 0.088 mM); Mn2+ (required, Km for wild-type HMGCL is 0.00034 mM and for HMGCL mutant C323A 0.00037 mM); Mn2+ (required, Km of wild-type HMGCLL1 is 0.00018 mM and for HMGCLL1 mutant G2A 0.00024 mM)
KM: 0.024 mM for (S)-3-hydroxy-3-methylglutaryl-CoA (HMGCLL1 mutant G2A and wild-type HMGCL, pH 8.2, 37°C); 0.024 mM for (S)-3-hydroxy-3-methylglutaryl-CoA (wild-type HMGCL, pH 8.2, 37°C); 0.028 mM for (S)-3-hydroxy-3-methylglutaryl-CoA (wild-type HMGCLL1, pH 8.2, 37°C); 0.045 mM for (S)-3-hydroxy-3-methylglutaryl-CoA (wild-type HMGCLL1, pH 8.2, 37°C)
Specific activity: 117 µmol/min/mg (HMGCLL1 mutant G2A, pH 8.2, 37°C); 150 µmol/min/mg (wild-type HMGCLL1, pH 8.2, 37°C); 159 µmol/min/mg (wild-type HMGCL, pH 8.2, 37°C); 348 µmol/min/mg (HMGCL mutant C323A, pH 8.2, 37°C)
Localisation: Golgi-derived vesicle (endogenous HMGCLL1 localized to punctate vesicles); mitochondrion (3-hydroxy-3-methylglutaryl-CoA lyase); HMGCL is a mitochondrial enzyme; HMGCLL1 is an extramitochondrial enzyme; perinuclear space (wild-type 3-hydroxy-3-methylglutaryl-CoA lyase-like protein, myristoylation dependent association with nonmitochondrial membrane compartments)
Source tissue: adrenal gland (HMGCL); brain cancer cell (HMGCLL1 is overexpressed in certain types of human brain cancer cells); cecum (HMGCL); duodenum (HMGCL); duodenum (HMGCLL1); glioblastoma cell (HMGCLL1); kidney (HMGCL); large intestine (HMGCL); liver (HMGCL); tissue distribution of 3-hydroxy-3-methylglutaryl-CoA lyase, overview; tissue distribution of 3-hydroxy-3-methylglutaryl-CoA lyase-like protein, overview; small intestine (HMGCL); small intestine (HMGCLL1); U-87MG cell
Post-translational modification: lipoprotein (the deduced 3-hydroxy-3-methylglutaryl-CoA lyase-like protein, HMGCLL1, sequence contains an N-terminal myristoylation motif. Myristoylation of HMGCLL1 affects its cellular localization)
Variants: C323S (site-directed mutagenesis of HMGCL, the mutant shows 2fold increased activity compared to wild-type HMGCL); G2A (site-directed mutagenesis of HMGCLL1, eliminatin of N-terminal myristoylation motif by construction of a 3-hydroxy-3-methylglutaryl-CoA lyase-like protein HMGCLL1 G2A mutant, the mutant shows reduced activity compared to wild-type HMGCLL1)
pH optimum: 8.2 (assay at)
Temperature optimum: 37 °C (assay at)
Cloning: cloning of 3-hydroxy-3-methylglutaryl-CoA lyase-like protein, sequence comparison of HMGCLL1 and HMGCL, expression of 3-hydroxy-3-methylglutaryl-CoA lyase-like protein mutant G2A in COS-1 cell cytosol, recombinant expression of wild-type 3-hydroxy-3-methylglutaryl-CoA lyase-like protein in Escherichia coli and Pichia pastoris, in insoluble form; sequence comparison of HMGCLL1 and HMGCL, expression of 3-hydroxy-3-methylglutaryl-CoA lyase wild-type in COS-1 cell cytosol, recombinant expression of wild-type 3-hydroxy-3-methylglutaryl-CoA lyase in Escherichia coli and Pichia pastoris, in active form
Purification: recombinant active wild-type 3-hydroxy-3-methylglutaryl-CoA lyase-like protein and its mutant G2A from Pichia pastoris by nickel affinity chromatography and ultrafiltration

Dong, Y.; Zhang, J.; Xu, R.; Lv, X.; Wang, L.; Sun, A.; Wei, D. Insertion mutation in HMG-CoA lyase increases the production yield of MPA through Agrobacterium tumefaciens-mediated transformation (2016), J. Microbiol. Biotechnol., 26, 1924-1932 .
Organisms: Penicillium brevicompactum, Penicillium brevicompactum ATCC 16024
Natural substrates and products: (S)-3-Hydroxy-3-methylglutaryl-CoA -> Acetyl-CoA + acetoacetate [Penicillium brevicompactum, Penicillium brevicompactum ATCC 16024]
Cloning: expressed in Escherichia coli DH5alpha cells [Penicillium brevicompactum]

Enzyme: EC 4.1.3.4: hydroxymethylglutaryl-CoA lyase.
Lin 2009, Names used: 3-hydroxy-3-methylglutaryl CoA lyase; HMGCL
Leipnitz 2008, Protein: Hmgcl (P97519) (Wistar rat)
Leipnitz 2008, Names used: 3-Hydroxy-3-methylglutaryl-CoA lyase; HMGCL
Leung 2009, Names used: 3-hydroxy-3-methylglutaryl-coenzyme A lyase; HMG CoA lyase
Leipnitz 2009, Names used: 3-Hydroxy-3-methylglutaryl-CoA lyase
Reimao 2009, Names used: 3-hydroxy-3-methylglutaryl-coenzyme A lyase; HMG-CoA lyase
Chavez-Aviles 2010, Names used: 3-hydroxy-3-methylglutaryl CoA lyase [Pseudomonas aeruginosa]; HMG-CoA lyase [Pseudomonas aeruginosa]; LiuE protein (in addition to show HMG-CoA lyase activity, LiuE also displays 3-hydroxy-3-isohexenylglutaryl-CoA lyase activity) [Pseudomonas aeruginosa]
Montgomery 2011, Protein: HMGCL (P35914)
Montgomery 2011, Names used: 3-Hydroxy-3-methylglutaryl-CoA lyase
Fu 2010, Names used: 3-Hydroxy-3-methylglutaryl-CoA lyase
Puisac 2010, Names used: 3-hydroxy-3-methylglutaryl CoA lyase
Nakagawa 2013, Names used: 3-hydroxy-3-methylglutaryl-coenzyme A lyase; HMG-CoA lyase
Isaac 2013, Protein: gene hcl1
Isaac 2013, Names used: 3-hydroxy-methylglutaryl coenzyme A lyase; HCL1; HMG CoA lyase
Montgomery 2012, Names used: 3-Hydroxy-3-methylglutaryl-CoA lyase; 3-hydroxy-3-methylglutaryl-CoA lyase-like protein; HMG-CoA lyase; HMGCL; HMGCLL1
Dong 2016, Names used: beta-hydroxy-beta-methylglutaryl-CoA lyase [Penicillium brevicompactum]; HMG-CoA lyase [Penicillium brevicompactum]